MNXR164743: reaction in the MetaNetX namespace

Reaction: carbamoyl phosphate + 9alpha-mitosane core = carbamoylated 9alpha-mitosane core + phosphate
Mass and charge balanced.
EC numbers: 2.1.3

The same reaction in each source database:
- MetaCyc RXN-20324: 9alpha-mitosane core + carbamoyl phosphate => carbamoylated 9alpha-mitosane core + phosphate
